Organism: Homo sapiens

Ligands in cell-cell communication lists:
1. TNFSF9 (Tumor necrosis factor ligand superfamily member 9): listed by Cellinker (via LIANA), LIANA consensus, NicheNet v2
2. EFNB2 (Ephrin-B2): listed by Cellinker (via LIANA), NicheNet v2
3. LRFN3 (Leucine-rich repeat and fibronectin type-III domain-containing protein 3): listed by Cellinker (via LIANA), NicheNet v2
4. LRIT1 (Leucine-rich repeat, immunoglobulin-like domain and transmembrane domain-containing protein 1): listed by Cellinker (via LIANA), NicheNet v2
5. NETO2 (Neuropilin and tolloid-like protein 2): listed by Cellinker (via LIANA), NicheNet v2
6. NT5E (5'-nucleotidase): listed by Cellinker (via LIANA), NicheNet v2
7. TCTN3 (Tectonic-3): listed by Cellinker (via LIANA), NicheNet v2
8. FLT4 (Vascular endothelial growth factor receptor 3): listed by Cellinker (via LIANA)

Receptor: FCRL1
Protein name: Fc receptor-like protein 1